Kyoto Encyclopedia of Genes and Genomes pathway created using ‘Alzheimer’ as a key word
Exploring the association between interleukin-1β and its interacting proteins in Alzheimer’s disease. LUSHUANG XIE, et al. Mol Med Rep. 2015 May;11(5):3219-3228. PMC4368090, Figure 2

Kyoto Encyclopedia of Genes and Genomes pathway created using ‘Alzheimer’ as a key word. (A) Molecular map describing the responses triggered in the Alzheimer’s disease pathway. (B) Molecular map describing responses triggered in the WNT signaling pathway. Activation is reflected as a straight arrow and inhibition is reflected as an inverse ‘T’ shape. Indirect activation is reflected as a dotted arrow and indirect inhibition is reflected as a dotted inverted ‘T’ shape. Dissociation is reflected as equal lines and a missing interaction is reflected as a half arrow. The round-edged rectangle represents a membrane receptor and diamond shapes represent phosphorylation. The ‘V’ shape represents similarities with factors in . The hexagon represents factors found in , the ellipse with white color represents factors found in and the octagon represents factors found in both . Round-edged rectangles with white color indicate that both membrane receptor and be found in and dotted round-edged rectangles indicated that both membrane receptor and be found in . White dotted round-edged rectangles indicate that both membrane receptor and is found in . Overlapping shapes represent a complex.
